Hidden Potential of High-Throughput RNA-Seq Re-Analysis, a Case Study for DHDPS, Key Enzyme of the Aspartate-Derived Lysine Biosynthesis Pathway and Its Role in Abiotic and Biotic Stress Responses in Soybean
The Hidden Potential of High-Throughput RNA-Seq Re-Analysis, a Case Study for DHDPS, Key Enzyme of the Aspartate-Derived Lysine Biosynthesis Pathway and Its Role in Abiotic and Biotic Stress Responses in Soybean. Raphaël Kiekens, et al. Plants (Basel). 2022 Jul;11(13):1762. PMC9269547, F1

The Aspartate-derived amino acid pathway in plants branching into the biosynthesis of essential amino acids lysine (Lys), threonine (Thr), isoleucine (Ile) and methionine (Met). Lys is subject to catabolism into allysine and Acetyl-CoA or used for biosynthesis of Pipecolic acid (Pip) required for the systemic acquired resistance (SAR) response in plants. Dashed arrows represent enzymatic reactions with the generic enzyme names next to each arrow. An arrow interrupted by a double dash indicates multiple yet not further specified (bio)chemical reactions. Full lines represent negative feedback regulation. Asp: L-asapartate; Asp℗: L-aspartyl-4-phosphate; ASA: L-aspartate-β-semialdehyde; HTPA: 4-hydroxy-2,3,4,5-tetrahydrodipicolinate; LL-DAP: L,L-diaminopimelate; meso-DAP: meso-diaminopimelate; Acetyl-CoA: S-acetyl Coenzyme A; P2C: Δ1-piperideine-2-carboxylic acid; NHP: N-hydroxypipecolic acid; OPH: O-phosphohomoserine; AK: aspartate kinase; ASADH: aspartate semialdehyde dehydrogenase; DHDPS: 4-hydroxy-2,3,4,5-tetrahydrodipicolinate synthase; DHDPR: dihydrodipicolinate reductase; LL-DAP-AT: LL-diaminopimelate aminotransferase; DAPE: diaminopimelate epimerase; DAPDC: diaminopimelate decarboxylase; LKR/SDH: lysine ketoglutarate reductase/saccharopine dehydrogenase; ALD1: AGD2-LIKE DEFENSE RESPONSE PROTEIN1; SARD4: SAR DEFICIENT 4; FMO1: FLAVIN-DEPENDENT MONOOXYGENASE1; HSDH: homoserine dehydrogenase; HK: homoserine kinase; TS: threonine synthase.
